SAM on signal transduction pathways
Alterations of Methionine Metabolism as Potential Targets for the Prevention and Therapy of Hepatocellular Carcinoma. Rosa M. Pascale, et al. Medicina (Kaunas). 2019 Jun;55(6):296. PMC6631235, F5

Effects of SAM on signal transduction pathways. SAM is involved in the stabilization of the DNA repair enzyme APEX1, thus reducing genomic instability. Through the inhibition of LKB1/AMPK axis, SAM controls p53 phosphorylation and cell growth and survival by inducing PPA2 expression that phosphorylates and inactivates AKT and its targets. Moreover, PPA2 activation and DUSP1 stabilization inhibit the RAS/ERK pathway. The inhibition of ERK1/2 activity by DUSP1 is controlled by DUSP1 phosphorylation of Ser296, which allows its ubiquitination by the SKP2–CSK1 ubiquitin ligase and proteasomal degradation, as well as by SKP2–CSK1 activation operated by FOXM1, a major target of ERK1/2. SAM also affects the cell cycle by inhibiting c-MYC, H-ras, and K-ras expression and ODC activity. Finally, the antitumor effects of SAM could also be exerted through inhibition of C/EBPα and UCA1 expression.

Candidate Homo sapiens genes, from OCR of the figure and alias matching: FOXM1, DUSP1, SKP2, UCA1, APEX1
Candidate Mus musculus genes, from OCR of the figure and alias matching: Foxm1, Dusp1, Skp2, Apex1
